Receptor: Gdf5
Organism: Mus musculus
Protein name: Growth/differentiation factor 5

Ligands in cell-cell communication lists:
A0A0G2JEU2: listed by OmniPath ligrecextra; inhibition
A6H5Z6: listed by OmniPath ligrecextra; inhibition
Grem1 (Gremlin-1): listed by OmniPath ligrecextra; inhibition
Grem2 (Gremlin-2): listed by OmniPath ligrecextra; inhibition
Lefty1 (Left-right determination factor 1): listed by OmniPath ligrecextra; inhibition
Lefty2 (Left-right determination factor 2): listed by OmniPath ligrecextra; inhibition
Nbl1 (Neuroblastoma suppressor of tumorigenicity 1): listed by OmniPath ligrecextra; inhibition
Nog (Noggin): listed by OmniPath ligrecextra; inhibition; PMID 21976273, 19956691